TRIP12: innate immunity interactions
Curated in InnateDB. Organism: Homo sapiens.

- EED interacts with TRIP12 (physical association). anti bait coimmunoprecipitation, epithelial cell, prostate gland, PMID 24457600; affinity chromatography technology, PMID 24457600
- Ipo13 interacts with TRIP12 (physical association). two hybrid, PMID 27993670